Organism: Mus musculus
Assembly: Heterotetramer

Components:
- Hsp90ab1 (Heat shock protein HSP 90-beta, UniProt P11499), 2 copies
- Cdc37 (Hsp90 co-chaperone Cdc37, UniProt Q61081), 2 copies

Evidence: biological system reconstruction evidence based on orthology evidence used in manual assertion (ECO:0005544)
References: PMID 18359116, PMID 19387550

Complex: HSP90B-CDC37 chaperone complex
Complex Portal accession: CPX-3287

A protein kinase chaperone complex required for the proper folding, maturation and stabilization of target proteins (mostly signalling protein kinases, some steroid hormone receptors), usually during or immediately after completion of translation. The highly conserved, phosphorylated CDC37-Ser13 is essential for complex assembly and target protein binding. CDC37-Ser13 is phosphorylated by Casein kinase II (CK2), which in turn is a target of CDC37 creating a positive feedback loop. CDC37-Ser13 is de-phosphorylated by PP5 (P53041). Target proteins are recognised by the CDC37 subunit. HSP90 does not bind any particular motif but rather associates with intrinsically unstable kinases. Complex binding also prevents rapid ubiquitin-dependent proteosomal degradation of target proteins.

Properties: CDC37 binds its target proteins via its N-terminus (1-121 aa, InterPro IPR013855) and the HSP90 subunit via its central domain. Binding of CDC37 to HSP90 blocks the ATP binding site on HSP90.

Gene Ontology: negative regulation of proteasomal ubiquitin-dependent protein catabolic process (GO:0032435); protein kinase regulator activity (GO:0019887); HSP90-CDC37 chaperone complex (GO:1990565); regulation of protein kinase activity (GO:0045859); protein maturation by protein folding (GO:0022417)